Organism: Escherichia coli (strain K12)

Member: dTDP-glucose 4,6-dehydratase 2, gene rffG (b3788), UniProt P27830, EC 4.2.1.46
  dTDP-alpha-D-glucose = dTDP-4-dehydro-6-deoxy-alpha-D-glucose + H2O [RHEA:17221] PMID:11380254, PMID:11601973, PMID:7559340
  Cofactors: NAD(+)
  Evidence for the pathway: experimental (PMID:7559340)
Member: Glucose-1-phosphate thymidylyltransferase 2, gene rffH (b3789), UniProt P61887, EC 2.7.7.24
  dTTP + alpha-D-glucose 1-phosphate + H(+) = dTDP-alpha-D-glucose + diphosphate [RHEA:15225] PMID:7559340
  Cofactors: Mg(2+)
  Function: Catalyzes the formation of dTDP-glucose, from dTTP and glucose 1-phosphate, as well as its pyrophosphorolysis.
  Evidence for the pathway: experimental (PMID:7559340)
Member: Undecaprenyl-phosphate alpha-N-acetylglucosaminyl 1-phosphate transferase, gene wecA (b3784), UniProt P0AC78, EC 2.7.8.33
  di-trans,octa-cis-undecaprenyl phosphate + UDP-N-acetyl-alpha-D-glucosamine = N-acetyl-alpha-D-glucosaminyl-di-trans,octa-cis-undecaprenyl diphosphate + UMP [RHEA:28090] PMID:17237164, PMID:9134438
  Cofactors: Mg(2+), Mn(2+)
  Regulation: Inhibited by tunicamycin.
  Location: Cell inner membrane; Multi-pass membrane protein
  Evidence for the pathway: experimental (PMID:1730666)
Member: UDP-N-acetylglucosamine 2-epimerase, gene wecB (b3786), UniProt P27828, EC 5.1.3.14
  UDP-N-acetyl-alpha-D-glucosamine = UDP-N-acetyl-alpha-D-mannosamine [RHEA:17213] PMID:15210128
  Regulation: Allosterically activated by its substrate, UDP-GlcNAc.
  Location: Cytoplasm
  Evidence for the pathway: curator inference (PMID:2166030)
Member: UDP-N-acetyl-D-mannosamine dehydrogenase, gene wecC (b3787), UniProt P27829, EC 1.1.1.336
  UDP-N-acetyl-alpha-D-mannosamine + 2 NAD(+) + H2O = UDP-N-acetyl-alpha-D-mannosaminouronate + 2 NADH + 3 H(+) [RHEA:25780] PMID:381306
  Regulation: Activated by N-acetylglucosamine-1-P or K(+) at low UDP-ManNAc concentrations.
  Function: Catalyzes the four-electron oxidation of UDP-N-acetyl-D-mannosamine (UDP-ManNAc), reducing NAD(+) and releasing UDP-N-acetylmannosaminuronic acid (UDP-ManNAcA).
  Evidence for the pathway: experimental (PMID:2166030)
Member: dTDP-fucosamine acetyltransferase, gene wecD (b3790), UniProt P27832, EC 2.3.1.210
  dTDP-4-amino-4,6-dideoxy-alpha-D-galactose + acetyl-CoA = dTDP-4-acetamido-4,6-dideoxy-alpha-D-galactose + CoA + H(+) [RHEA:34443]
  Function: Catalyzes the acetylation of dTDP-fucosamine (dTDP-4-amino-4,6-dideoxy-D-galactose) to dTDP-Fuc4NAc, which is utilized in the biosynthesis of the enterobacterial common antigen (ECA).
  Evidence for the pathway: by sequence model
Member: dTDP-4-amino-4,6-dideoxygalactose transaminase, gene wecE (b3791), UniProt P27833, EC 2.6.1.59
  dTDP-4-amino-4,6-dideoxy-alpha-D-galactose + 2-oxoglutarate = dTDP-4-dehydro-6-deoxy-alpha-D-glucose + L-glutamate [RHEA:10368] PMID:15271350
  Cofactors: pyridoxal 5'-phosphate
  Function: Catalyzes the synthesis of dTDP-4-amino-4,6-dideoxy-D-galactose (dTDP-Fuc4N) from dTDP-4-keto-6-deoxy-D-glucose (dTDP-D-Glc4O) and L-glutamate.
  Evidence for the pathway: experimental (PMID:2166030)
Member: TDP-N-acetylfucosamine:lipid II N-acetylfucosaminyltransferase, gene wecF (b4481), UniProt P56258, EC 2.4.1.325
  beta-D-ManNAcA-(1->4)-alpha-D-GlcNAc-di-trans,octa-cis-undecaprenyl diphosphate + dTDP-4-acetamido-4,6-dideoxy-alpha-D-galactose = alpha-D-FucNAc4-(1->4)-beta-D-ManNAcA-(1->4)-D-GlcNAc-undecaprenyl diphosphate + dTDP + H(+) [RHEA:28759] PMID:11673418
  Location: Cell inner membrane; Peripheral membrane protein
Member: UDP-N-acetyl-D-mannosaminuronic acid transferase, gene wecG (b3794), UniProt P27836, EC 2.4.1.180
  UDP-N-acetyl-alpha-D-mannosaminouronate + N-acetyl-alpha-D-glucosaminyl-di-trans,octa-cis-undecaprenyl diphosphate = beta-D-ManNAcA-(1->4)-alpha-D-GlcNAc-di-trans,octa-cis-undecaprenyl diphosphate + UDP + H(+) [RHEA:28366] PMID:3275612
  Evidence for the pathway: by sequence model
Member: O-acetyltransferase WecH, gene wecH (b3561), UniProt P37669, EC 2.3.1.-
  Location: Cell inner membrane; Multi-pass membrane protein
  Function: Responsible for the incorporation of O-acetyl groups into the enterobacterial common antigen (ECA) trisaccharide repeat units. Catalyzes the acetylation of both cyclic ECA (ECA(CYC)) and phosphoglyceride-linked ECA (ECA(PG)).
  Evidence for the pathway: experimental (PMID:16936038)
Member: Lipid III flippase, gene wzxE (b3792), UniProt P0AAA7
  Location: Cell inner membrane; Multi-pass membrane protein
  Function: Mediates the transbilayer movement of Und-PP-GlcNAc-ManNAcA-Fuc4NAc (lipid III) from the inner to the outer leaflet of the cytoplasmic membrane during the assembly of enterobacterial common antigen (ECA). Required for the assembly of the phosphoglyceride-linked form of ECA (ECA(PG)) and the water-soluble cyclic form of ECA (ECA(CYC)). Could also mediate the translocation of Und-PP-GlcNAc.
  Evidence for the pathway: experimental (PMID:12621029, PMID:16199561)
Member: Probable ECA polymerase, gene wzyE (b3793), UniProt P27835
  Location: Cell inner membrane; Multi-pass membrane protein
  Function: Probably involved in the polymerization of enterobacterial common antigen (ECA) trisaccharide repeat units. Required for the assembly of the phosphoglyceride-linked form of ECA (ECA(PG)) and the water-soluble cyclic form of ECA (ECA(CYC)).
  Evidence for the pathway: experimental (PMID:16199561)
Member: ECA polysaccharide chain length modulation protein, gene wzzE (b3785), UniProt P0AG00
  Location: Cell inner membrane; Multi-pass membrane protein
  Function: Modulates the polysaccharide chain length of enterobacterial common antigen (ECA). Required for the assembly of the phosphoglyceride-linked form of ECA (ECA(PG)) and the water-soluble cyclic form of ECA (ECA(CYC)).
  Evidence for the pathway: experimental (PMID:10515954, PMID:16199561)

Pathway: enterobacterial common antigen biosynthesis (bacterial outer membrane biogenesis) in Escherichia coli (strain K12).
